GPR17
Type: protein
Organism: Homo sapiens
Identifier: Q13304
Protein name: Uracil nucleotide/cysteinyl leukotriene receptor

Targets:
- GPR17 up-regulates the activity of GNAI1 by binding. PMID 31160049
- GPR17 up-regulates the activity of GNAI3 by binding. PMID 31160049
- GPR17 up-regulates the activity of GNAO1 by binding. PMID 31160049
- GPR17 up-regulates the activity of GNAQ by binding. PMID 31160049